Relations of Homo sapiens ZNF25 in Comparative Toxicogenomics Database, through Pathway Commons

ZNF25 is affected by N(alpha)-methyl-L-tryptophan [PMID 31054353]; Resveratrol [PMID 23557933]; aristolochic acid A [PMID 33212167]; benzo[a]pyrene [PMID 27901495]; butanal [PMID 26079696]; cyclosporin A [PMID 20106945, 25562108, 27989131]; doxorubicin [PMID 29803840]; fulvestrant [PMID 31601247]; methylisothiazolinone [PMID 31629900]; methylmercury chloride [PMID 28001369]; niclosamide [PMID 36318118]; perfluorooctanoic acid [PMID 36326898]; sunitinib [PMID 31533062]; temozolomide [PMID 31758290]; valproic acid [PMID 23179753, 24383497, 28001369].